Possible Homo sapiens genes, matched automatically to the figure's text: FGF2, MIR503, MIR424, FGFR1, FGFR2, SHH, FGF10

Caption: Possible endothelial–mesenchymal and epithelial–mesenchymal interactions in BPD-PH. Disrupted endothelial Apelin, miR-503, and miR-424 results in an increased expression of FGF2 and induces the hyperproliferation of vessel smooth muscle cells (VSMC). An increase of α-SMA-positive myofibroblasts could be due to endothelial-mesenchymal transition (EndMT). The continuous high expression of miR-154 in AT2 cells stimulate the activation of TGFβ1 signaling pathway, which results in an impaired alveologenesis. Decreased FGF10 expression in BPD, which is caused by the upregulation of miR-421, SHH, and Spry2, leads to the downregulation of VEGFA and upregulation of α-SMA, ultimately resulting in an impaired angiogenesis and an increase of α-SMA positive cells. However, whether FGF10 acts directly on the mesenchymal stem cells (MSC) to induce them to differentiate into α-SMA positive cells or through activating TGFβ1 signaling pathway needs to be further investigated.
Paper: Targeting Bronchopulmonary Dysplasia-Associated Pulmonary Hypertension (BPD-PH): Potential Role of the FGF Signaling Pathway in the Development of the Pulmonary Vascular System . Cho-Ming Chao, et al. Cells. 2020 Aug;9(8):1875. PMC7464452, F2
Pathway figure: Possible endothelial–mesenchymal and epithelial–mesenchymal interactions in BPD-PH
